ZSCAN12: pathway-derived functional interactions
Reactome functional interaction network. Organism: Homo sapiens.

ZSCAN12 is acted on by [expression control] CTCFL, GABPA, SP2.